Reaction: NADH (MNXM10) + 2 H(+) (MNXM1) + (5Z,7E,9E,14Z,17Z)-icosapentaenoate (MNXM4185) = abieta-7,13-dien-18-al (MNXM490943) + NAD(+) (MNXM8) + H2O (WATER)
Mass and charge balanced.
Compounds:
- NADH (MNXM10; chebi:57945), C21H27N7O14P2, charge -2, SMILES NC(=O)C1=CN([C@@H]2O[C@H](COP(=O)([O-])OP(=O)([O-])OC[C@H]3O[C@@H](N4C=NC5=C4N=CN=C5N)[C@H](O)[C@@H]3O)[C@@H](O)[C@H]2O)C=CC1
- H(+) (MNXM1; mnx:PROTON), H, charge 1, SMILES [H+]
- (5Z,7E,9E,14Z,17Z)-icosapentaenoate (MNXM4185; chebi:60025), C20H29O2, charge -1, SMILES CC/C=C\C/C=C\CCC/C=C/C=C/C=C\CCCC(=O)[O-]
- abieta-7,13-dien-18-al (MNXM490943; chebi:29509), C20H30O, charge 0, SMILES CC(C)C1=CC2=CC[C@@H]3[C@](C)(CCC[C@@]3(C)C=O)[C@H]2CC1
- NAD(+) (MNXM8; chebi:57540), C21H26N7O14P2, charge -1, SMILES NC(=O)C1=CC=C[N+]([C@@H]2O[C@H](COP(=O)([O-])OP(=O)([O-])OC[C@H]3O[C@@H](N4C=NC5=C4N=CN=C5N)[C@H](O)[C@@H]3O)[C@@H](O)[C@H]2O)=C1
- H2O (WATER; mnx:WATER), H2O, charge 0, SMILES [H]O[H]

The same reaction in each source database:
- ModelSEED: H2O + NAD + Abietal = NADH + 2 H+ + (5Z,7E,9E,14Z,17Z)-Eicosapentaenoate

Names: aldehyde dehydrogenase [NAD(P)+]; ALDEHYDE-DEHYDROGENASE-NADORNOP+-RXN.c.metaexp.5Z7E9E14Z17Z-EICOSAPENTAENOATE_CPD-8693_NAD_NADH; ALDH; aldehyde:NAD(P)+ oxidoreductase; aldehyde dehydrogenase [NAD(P)(+)]
EC numbers: 1.2.1.5 (aldehyde dehydrogenase [NAD(P)(+)])
Source identifiers: ModelSEED rxn36336
MetaNetX MNXR181655
